Text mining of the figure suggests these Homo sapiens genes: BID, BAX, CAD

Caption: Genome-wide gene expression analysis for S49 (Neo) and S49 (OS 4–25) cells. (a) Venn diagram showing the total number and percent of altered probes, and probes with increased, decreased, and unchanged expression comparing the S49 (OS 4–25) cells with the S49 (Neo) cells. (b) Altered S49 (OS 4–25) genes involved in the apoptosis pathway
Paper: T-cell development of resistance to apoptosis is driven by a metabolic shift in carbon source and altered activation of death pathways. C D Bortner, et al. Cell Death Differ. 2016 May;23(5):889-902. PMC4832107, F2
Pathway figure: Genome-wide gene expression analysis for S49 (Neo) and S49 (OS 4–25) cells
